ARRDC1 (Homo sapiens): relations recorded in Comparative Toxicogenomics Database
Pathway Commons computed the links between genes from records about chemicals. Many just mean that two genes share a chemical or a treatment in the cited papers.

ARRDC1 has its expression controlled by TGFB1 [PMID 30165855].
ARRDC1 is affected by 17beta-estradiol [PMID 30165855]; N(alpha)-methyl-L-tryptophan [PMID 31054353]; acrylamide [PMID 28959563, 32763439]; aristolochic acid A [PMID 33212167]; benzo[a]pyrene [PMID 27901495]; bisphenol A [PMID 33376534]; cisplatin [PMID 27594783]; cobalt dichloride [PMID 19320972]; doxorubicin [PMID 29803840]; lead(0) [PMID 19921347]; ozone [PMID 35430440]; testosterone [PMID 33359661]; valproic acid [PMID 29154799].